MNXR200920: reaction in the MetaNetX namespace

Reaction: adenosine 3',5'-bisphosphate (MNXM1103458) + propanoyl-4'-phosphopantetheine (MNXM1129248) + 2 H(+) (MNXM1) = propanoyl-CoA (MNXM1364266) + H2O (WATER)
Mass and charge balanced.
Compounds:
- adenosine 3',5'-bisphosphate (MNXM1103458; chebi:58343), C10H11N5O10P2, charge -4, SMILES NC1=NC=NC2=C1N=CN2[C@@H]1O[C@H](COP(=O)([O-])[O-])[C@@H](OP(=O)([O-])[O-])[C@H]1O
- propanoyl-4'-phosphopantetheine (MNXM1129248; chebi:172362), C14H25N2O8PS, charge -2, SMILES CCC(=O)SCCNC(=O)CCNC(=O)[C@H](O)C(C)(C)COP(=O)([O-])[O-]
- H(+) (MNXM1; mnx:PROTON), H, charge 1, SMILES [H+]
- propanoyl-CoA (MNXM1364266; chebi:57392), C24H36N7O17P3S, charge -4, SMILES CCC(=O)SCCNC(=O)CCNC(=O)[C@H](O)C(C)(C)COP(=O)([O-])OP(=O)([O-])OC[C@H]1O[C@@H](N2C=NC3=C2N=CN=C3N)[C@H](O)[C@@H]1OP(=O)([O-])[O-]
- H2O (WATER; mnx:WATER), H2O, charge 0, SMILES [H]O[H]

The same reaction in each source database:
- Rhea 67464: propanoyl-CoA + H2O = propanoyl-4'-phosphopantetheine + adenosine 3',5'-bisphosphate + 2 H(+)
